Organism: Homo sapiens
Source: UniProt location, location

Members (5):
1. FAP, ITGA3, ITGB1, NOX1, PLAUR

Category: Invadopodium membrane